NANS (Homo sapiens): relations recorded in HumanCyc
These relations were computed from reaction records, so a cited paper may support only one of the underlying steps.

NANS catalyses a step that follows the step catalysed by ENO1 [PMID 1369209, 2462567, 3208766, 3529090, 4413246, 10749855 and 2 more]; ENO2 [PMID 5939, 2045099, 2462567, 3208766, 3529090, 4413246 and 4 more]; ENO3 [PMID 5939, 2462567, 3208766, 3529090, 4413246, 6626557 and 3 more]; PCK1 [PMID 2981716, 8325643, 10749855, 11851336, 13438893, 17211624 and 2 more]; PCK2 [PMID 10749855].